Organism: Escherichia coli O139:H28 (strain E24377A / ETEC)

Member: Glutarate 2-hydroxylase, gene glaH (EcE24377A_2939), UniProt A7ZQ90, EC 1.14.11.64
  glutarate + 2-oxoglutarate + O2 => (S)-2-hydroxyglutarate + succinate + CO2 [RHEA:13821]
  Cofactors: Fe(2+)
  Function: Acts as an alpha-ketoglutarate-dependent dioxygenase catalyzing hydroxylation of glutarate (GA) to L-2-hydroxyglutarate (L2HG). Functions in a L-lysine degradation pathway that proceeds via cadaverine, glutarate and L-2-hydroxyglutarate.
  Evidence for the pathway: by sequence model
Member: Gamma-aminobutyraldehyde dehydrogenase, gene patD (EcE24377A_1624), UniProt A7ZLN7, EC 1.2.1.19, 1.2.1.-
  4-aminobutanal + NAD(+) + H2O => 4-aminobutanoate + NADH + 2 H(+) [RHEA:19105]
  5-aminopentanal + NAD(+) + H2O => 5-aminopentanoate + NADH + 2 H(+) [RHEA:61632]
  Evidence for the pathway: by sequence model

Pathway: Amino-acid degradation in Escherichia coli O139:H28 (strain E24377A / ETEC).
